Prolow-density lipoprotein receptor-related protein 1 complex
Organism: Mus musculus
Complex Portal accession: CPX-4461
Also called: Cluster of differentiation 91 receptor complex; CD91 receptor complex; CD91 receptor dimer; alpha2-macroglobulin receptor complex; alpha2MR complex; TbetaR-V complex; Low density lipoprotein receptor-related complex; LRP-1 complex; LRP-1 dimer; LDL receptor complex
Assembly: Heterodimer

Endocytic, low-densitiy lipoprotein receptor involved in two major processes, as scavenger receptor in the internalisation of extracellular molecules and their clearance via the endosome and as transducer of multiple intracellular signal pathways. Often acts in corporation with other cell-surface receptors. Lrp-1 is recycled to the plasma membrane. Involved in cholesterol import and clearance of a range of toxins. Ligands range from matrix metalloproteinases (MMP) and urokinase-type plasminogen activator (uPA-uPAR, CPX-510) or tissue-type plasminogen activator (Plat/tPA, P11214), bound directly to Lrp-1 or in complex with their target inhibitor, e.g. plasminogen activator inhibitor type 1 (Serpine1/PAI-1, CPX-495 and CPX-518), to amyloid-beta peptides. Instead of being internalised, Lrp-1 ligands may also shed the extracellular domains of the alpha and beta chains resulting in an extracellular, soluble LRP-1 (sLRP-1) decoy receptor.

Properties: Processed by Furin (P23188) into two chains, a 515-kDa alpha subunit that has the majority of ligand binding sites and a 85-kDa beta subunit. Lrp-1 contains multiple clusters of complement-like repeats (IPR011042) of varying length, with each cluster preceded by an EGF-precursor homology region. Ligands are probably recognized by selected clusters of these repeats.

Gene Ontology: plasma membrane (GO:0005886); positive regulation of cholesterol transport (GO:0032376); low-density lipoprotein receptor complex (GO:0062136); low-density lipoprotein particle receptor activity (GO:0005041); transmembrane signaling receptor activity (GO:0004888); early endosome (GO:0005769); receptor internalization (GO:0031623)

Components:
- Lrp1 processed chain (Prolow-density lipoprotein receptor-related protein 1, UniProt Q91ZX7-PRO_0000302753), 1 copy
- Lrp1 processed chain (Prolow-density lipoprotein receptor-related protein 1, UniProt Q91ZX7-PRO_0000302754), 1 copy

Evidence: biological system reconstruction evidence based on inference from background scientific knowledge used in manual assertion (ECO:0005547)
References: PMID 11854021, PMID 23936774, PMID 12888553, PMID 14645246, PMID 12598530, PMID 26005850, PMID 19718435, PMID 25514242